Reaction: H2 + 2 an oxidized ferredoxin [iron-sulfur] cluster = 2 a reduced ferredoxin [iron-sulfur] cluster + 2 H(+)
Mass and charge balanced.
Compounds:
- H2 (MNXM1108018; chebi:18276), H2, charge 0, SMILES [H][H]
- an oxidized ferredoxin [iron-sulfur] cluster (MNXM178; metacycM:Oxidized-ferredoxins), Fe2S2*8, charge 2, SMILES [*][*][Fe+3]1([*][*])[S-2][Fe+3]([*][*])([*][*])[S-2]1
- a reduced ferredoxin [iron-sulfur] cluster (MNXM169; metacycM:Reduced-ferredoxins), Fe2S2*8, charge 1, SMILES [*][*][Fe+2]1([*][*])[S-2][Fe+3]([*][*])([*][*])[S-2]1
- H(+) (MNXM1; mnx:PROTON), H, charge 1, SMILES [H+]

The same reaction in each source database:
- BiGG: 2 H+ + Hydrogen + 2 Oxidized ferredoxin = 2 Reduced ferredoxin
- BiGG: 2 Oxidized ferredoxin + 2 H+ + Hydrogen = 2 Reduced ferredoxin
- BiGG: 2 H+ + 2 Oxidized ferredoxin + Hydrogen = 2 Reduced ferredoxin
- KEGG: 2 Reduced ferredoxin + 2 H+ <=> Hydrogen + 2 Oxidized ferredoxin
- MetaCyc: H2 + 2 an oxidized ferredoxin [iron-sulfur] cluster <=> 2 a reduced ferredoxin [iron-sulfur] cluster + 2 H+
- ModelSEED: 2 H+ + 2 Reducedferredoxin = 2 Oxidizedferredoxin + H2

Names: (FeFe)-hydrogenase, cytoplasm; (FeFe)-hydrogenase, chloroplast; (FeFe)-hydrogenase, mitochondria; hydrogen:ferredoxin oxidoreductase; reduced ferredoxin:H+ oxidoreductase; hydrogenase; (FeFe)-hydrogenase; R00019; Reduced ferredoxin:H+ oxidoreductase; R_HYDAh; R_HYDAm; ferredoxin hydrogenase
EC numbers: 1.12.7.2 (ferredoxin hydrogenase); 1.12.99.-
Source identifiers: BiGG HYDA, BiGG HYDAh, BiGG HYDAm, KEGG R00019, MetaCyc HYDROG-RXN, ModelSEED rxn05759, ModelSEED rxn34234, ModelSEED rxn35454
MetaNetX MNXR100757
